iAM_Pf480: Reactions with no subsystem (part 1 of 2)
Organism: Plasmodium falciparum 3D7
302 reactions and 179 genes.

- P1,P4-Bis(5'-guanosyl) tetraphosphate + H2O -> GMP + GTP + 2 H+ in the cytosol. Gp4Ghydrolase,assymetrically, encoded by Ap4AH [PF3D7_0520600].
- Glycerol 3-phosphate + Palmitoyl-CoA (n-C16:0CoA) -> Lysophosphatidic acid(plasmodium,C16:0) + CoA in the cytosol. Glycerol-3-phosphateacyltransferase(C16:0), encoded by GAT [PF3D7_1212500] or G3PAT [PF3D7_1318200].
- Lysophosphatidic acid(plasmodium,C16:0) + Palmitoyl-CoA (n-C16:0CoA) -> CoA + Phosphatidic acid(plasmodium,C16:0,C16:0) in the cytosol. 1-acylglycerol-3-phosphateO-acyl transferase1(C16:0,C16:0), encoded by LPAAT [PF3D7_1444300].
- CTP + H+ + Phosphatidic acid(plasmodium,C16:0,C16:0) -> CDP diacylglycerol(plasmodium,C16:0,C16:0) + Diphosphate in the cytosol. Phosphatidate cytidyly transferase(C16:0,C16:0), encoded by CDS [PF3D7_1409900].
- CDP diacylglycerol(plasmodium,C16:0,C16:0) + Myo-Inositol <-> CMP + H+ + Phosphatidyl inositol(plasmodium,C16:0,C16:0) in the cytosol. Phosphatidylinositol synthase(plasmodium,C16:0,C16:0), encoded by PIS [PF3D7_1315600].
- H2O + Phosphatidic acid(plasmodium,C16:0,C16:0) -> Diacylglycerol(plasmodium,C16:0,C16:0) + Phosphate in the cytosol. Phosphatidic acid phosphatase(C16:0,C16:0), encoded by PF3D7_0303200 or PAP2 [PF3D7_0805600].
- CDPcholine + Diacylglycerol(plasmodium,C16:0,C16:0) -> CMP + H+ + Phosphatidyl choline(plasmodium,C16:0,C16:0) in the cytosol. Choline phosphotransferase(C16:0,C16:0), encoded by CEPT [PF3D7_0628300].
- H2O + Phosphatidyl choline(plasmodium,C16:0,C16:0) -> Choline phosphate + Diacylglycerol(plasmodium,C16:0,C16:0) + H+ in the cytosol. Phosphatidyl cholinephospho lipaseC(C16:0,C16:0), encoded by PI-PLC [PF3D7_1013500].
- CDPethanolamine + Diacylglycerol(plasmodium,C16:0,C16:0) -> CMP + H+ + Phosphatidyl ethanolamine(plasmodium,C16:0,C16:0) in the cytosol. Ethanolamine phosphotransferase(C16:0,C16:0), encoded by CEPT [PF3D7_0628300].
- H2O + Phosphatidyl ethanolamine(plasmodium,C16:0,C16:0) -> Diacylglycerol(plasmodium,C16:0,C16:0) + Ethanolamine phosphate + H+ in the cytosol. Phosphatidyl ethanolamine phospholipaseC(C16:0,C16:0), encoded by PI-PLC [PF3D7_1013500].
- ATP + Diacylglycerol(plasmodium,C16:0,C16:0) -> ADP + H+ + Phosphatidic acid(plasmodium,C16:0,C16:0) in the cytosol. Diacylglycerol Kinase(C16:0,C16:0), encoded by PF3D7_1471400 or DGK1 [PF3D7_0930500].
- H2O + Phosphatidyl ethanolamine(plasmodium,C16:0,C16:0) -> H+ + Hexadecanoate (n-C16:0) + Lysophosphatidyl ethanolamine(plasmodium,C16:0) in the cytosol. Phospholipase A2(C16:0,C16:0), encoded by PATPL1 [PF3D7_0209100] or PNPLA2 [PF3D7_1358000] or PNPLA4 [PF3D7_0218600].
- H2O + Lysophosphatidyl ethanolamine(plasmodium,C16:0) -> Sn-Glycero-3-phosphoethanolamine + H+ + Hexadecanoate (n-C16:0) in the cytosol. Lysophospholipase(lysophosphatidyl ethanolamine,C16:0), encoded by PF3D7_0102400 or LPL20 [PF3D7_0702200] or XL1 [PF3D7_1001400] or LPL1 [PF3D7_1476700] or LPL3 [PF3D7_1476800] or GEXP08 [PF3D7_0731800] or PF3D7_1038900 or PF3D7_0937200 or PF3D7_0936700 or PF3D7_1252600 or PF3D7_1401500 or PARE [PF3D7_0709700].
- H2O + Phosphatidyl choline(plasmodium,C16:0,C16:0) -> H+ + Hexadecanoate (n-C16:0) + Lysophosphatidyl choline(plasmodium,C16:0) in the cytosol. Phospholipase A2(C16:0,C16:0), encoded by PATPL1 [PF3D7_0209100] or PNPLA2 [PF3D7_1358000] or PNPLA4 [PF3D7_0218600].
- H2O + Lysophosphatidyl choline(plasmodium,C16:0) -> Sn-Glycero-3-phosphocholine + H+ + Hexadecanoate (n-C16:0) in the cytosol. Lysophospholipase(lysophosphatidyl choline,C16:0), encoded by PF3D7_0102400 or LPL20 [PF3D7_0702200] or XL1 [PF3D7_1001400] or LPL1 [PF3D7_1476700] or LPL3 [PF3D7_1476800] or GEXP08 [PF3D7_0731800] or PF3D7_1038900 or PF3D7_0937200 or PF3D7_0936700 or PF3D7_1252600 or PF3D7_1401500 or PARE [PF3D7_0709700].
- Lysophosphatidic acid(plasmodium,C16:0) + Stearoyl-CoA (n-C18:0CoA) -> CoA + Phosphatidic acid(plasmodium,C16:0,C18:0) in the cytosol. 1-acylglycerol-3-phosphateO-acyl transferase1(C16:0,C18:0), encoded by LPAAT [PF3D7_1444300].
- CTP + H+ + Phosphatidic acid(plasmodium,C16:0,C18:0) -> CDP diacylglycerol(plasmodium,C16:0,C18:0) + Diphosphate in the cytosol. Phosphatidate cytidyly transferase(C16:0,C18:0), encoded by CDS [PF3D7_1409900].
- CDP diacylglycerol(plasmodium,C16:0,C18:0) + Myo-Inositol <-> CMP + H+ + Phosphatidyl inositol(plasmodium,C16:0,C18:0) in the cytosol. Phosphatidylinositol synthase(plasmodium,C16:0,C18:0), encoded by PIS [PF3D7_1315600].
- H2O + Phosphatidic acid(plasmodium,C16:0,C18:0) -> Diacylglycerol(plasmodium,C16:0,C18:0) + Phosphate in the cytosol. Phosphatidic acid phosphatase(C16:0,C18:0), encoded by PF3D7_0303200 or PAP2 [PF3D7_0805600].
- Diacylglycerol(plasmodium,C16:0,C18:0) + Stearoyl-CoA (n-C18:0CoA) -> CoA + 1-hexadecanoyl-2,3-dioctadecanoyl-sn-glycerol in the cytosol. Diacylglycerolacyltransferase, encoded by DGAT [PF3D7_0322300].
- H2O + 1-hexadecanoyl-2,3-dioctadecanoyl-sn-glycerol -> Diacylglycerol(plasmodium,C16:0,C18:0) + H+ + Octadecanoate (n-C18:0) in the cytosol. Triacylglycerol acyl hydrolase(16:0/18:0/18:0), encoded by PNPLA3 [PF3D7_0924000] or PF3D7_1427100 or PF3D7_1126600.
- ATP + Diacylglycerol(plasmodium,C16:0,C18:0) -> ADP + H+ + Phosphatidic acid(plasmodium,C16:0,C18:0) in the cytosol. Diacylglycerol Kinase(C16:0,C18:0), encoded by PF3D7_1471400 or DGK1 [PF3D7_0930500].
- CDPcholine + Diacylglycerol(plasmodium,C16:0,C18:0) -> CMP + H+ + Phosphatidyl choline(plasmodium,C16:0,C18:0) in the cytosol. Choline phospho transferase(C16:0,C18:0), encoded by CEPT [PF3D7_0628300].
- Lysophosphatidic acid(plasmodium,C16:0) + Octadecenoyl-CoA (n-C18:1CoA) -> CoA + Phosphatidic acid(plasmodium,C16:0,C18:1) in the cytosol. 1-acylglycerol-3-phosphateO-acyl transferase1(C16:0,C18:1), encoded by LPAAT [PF3D7_1444300].
- CTP + H+ + Phosphatidic acid(plasmodium,C16:0,C18:1) -> CDP diacylglycerol(plasmodium,C16:0,C18:1) + Diphosphate in the cytosol. Phosphatidate cytidyly transferase(C16:0,C18:1), encoded by CDS [PF3D7_1409900].
- CDP diacylglycerol(plasmodium,C16:0,C18:1) + Myo-Inositol <-> CMP + H+ + Phosphatidyl inositol(plasmodium,C16:0,C18:1) in the cytosol. Phosphatidylinositol synthase(plasmodium,C16:0,C18:1), encoded by PIS [PF3D7_1315600].
- ATP + Phosphatidyl inositol(plasmodium,C16:0,C18:1) -> ADP + H+ + 1-Phosphatidyl-1D-myo-inositol4-phosphate(plasmodium,C16:0,C18:1) in the cytosol. Phosphatidyl inositol 4-kinase(C16:0,C18:1), encoded by PI4KB [PF3D7_0509800] or PF3D7_0419900 or PF3D7_0311300.
- ATP + 1-Phosphatidyl-1D-myo-inositol4-phosphate(plasmodium,C16:0,C18:1) -> ADP + H+ + Phosphatidyl inositol4,5-bisphosphate(plasmodium,C16:0,C18:1) in the cytosol. Phosphatidyl inositol 4-phosphate5-kinase(C16:0,C18:1), encoded by PIP5K [PF3D7_0110600] or PF3D7_1129600 or MORN1 [PF3D7_1031200].
- H2O + Phosphatidyl inositol4,5-bisphosphate(plasmodium,C16:0,C18:1) -> Diacylglycerol(plasmodium,C16:0,C18:1) + H+ + 1D myo Inositol 1 4 5 trisphosphate in the cytosol. Phosphatidyl inositol 4,5-bisphosphatephospholipase C(C16:0,C18:1), encoded by PI-PLC [PF3D7_1013500].
- CDPcholine + Diacylglycerol(plasmodium,C16:0,C18:1) -> CMP + H+ + Phosphatidyl choline(plasmodium,C16:0,C18:1) in the cytosol. Choline phosphotransferase(C16:0,C18:1), encoded by CEPT [PF3D7_0628300].
- H2O + Phosphatidyl choline(plasmodium,C16:0,C18:1) -> Choline phosphate + Diacylglycerol(plasmodium,C16:0,C18:1) + H+ in the cytosol. Phosphatidyl cholinephospho lipaseC(C16:0,C18:1), encoded by PI-PLC [PF3D7_1013500].
- CDPethanolamine + Diacylglycerol(plasmodium,C16:0,C18:1) -> CMP + H+ + Phosphatidyl ethanolamine(plasmodium,C16:0,C18:1) in the cytosol. Ethanolamine phosphotransferase(C16:0,C18:1), encoded by CEPT [PF3D7_0628300].
- H2O + Phosphatidyl ethanolamine(plasmodium,C16:0,C18:1) -> Diacylglycerol(plasmodium,C16:0,C18:1) + Ethanolamine phosphate + H+ in the cytosol. Phosphatidyl ethanolamine phospholipaseC(C16:0,C18:1), encoded by PI-PLC [PF3D7_1013500].
- ATP + Diacylglycerol(plasmodium,C16:0,C18:1) -> ADP + H+ + Phosphatidic acid(plasmodium,C16:0,C18:1) in the cytosol. Diacylglycerol Kinase(C16:0,C18:1), encoded by PF3D7_1471400 or DGK1 [PF3D7_0930500].
- H2O + Phosphatidic acid(plasmodium,C16:0,C18:1) -> Diacylglycerol(plasmodium,C16:0,C18:1) + Phosphate in the cytosol. Phosphatidic acid phosphatase(C16:0,C18:1), encoded by PF3D7_0303200 or PAP2 [PF3D7_0805600].
- Diacylglycerol(plasmodium,C16:0,C18:1) + H2O -> H+ + 1-monoacylglycerol (16:0) + Octadecenoate (n-C18:1) in the cytosol. 1,2-diacyl-sn-glycerolacyl hydrolase(C16:0,C18:1), encoded by PNPLA3 [PF3D7_0924000] or PF3D7_1427100 or PF3D7_1126600.
- H2O + Phosphatidyl ethanolamine(plasmodium,C16:0,C18:1) -> H+ + Lysophosphatidyl ethanolamine(plasmodium,C16:0) + Octadecenoate (n-C18:1) in the cytosol. Phospholipase A2(C16:0,C18:1), encoded by PATPL1 [PF3D7_0209100] or PNPLA2 [PF3D7_1358000] or PNPLA4 [PF3D7_0218600].
- H2O + Phosphatidyl choline(plasmodium,C16:0,C18:1) -> H+ + Lysophosphatidyl choline(plasmodium,C16:0) + Octadecenoate (n-C18:1) in the cytosol. Phospholipase A2(C16:0,C18:1), encoded by PATPL1 [PF3D7_0209100] or PNPLA2 [PF3D7_1358000] or PNPLA4 [PF3D7_0218600].
- Chsterol c + Phosphatidyl choline(plasmodium,C16:0,C18:1) -> Lysophosphatidyl choline(plasmodium,C18:1) + (chole)sterol ester in the cytosol. Phosphatidyl choline-sterolO-acyl transferase, encoded by PL [PF3D7_0629300].
- H2O + Lysophosphatidyl choline(plasmodium,C18:1) -> Sn-Glycero-3-phosphocholine + H+ + Octadecenoate (n-C18:1) in the cytosol. Lysophospholipase(C18:1), encoded by PF3D7_0102400 or LPL20 [PF3D7_0702200] or XL1 [PF3D7_1001400] or LPL1 [PF3D7_1476700] or LPL3 [PF3D7_1476800] or GEXP08 [PF3D7_0731800] or PF3D7_1038900 or PF3D7_0937200 or PF3D7_0936700 or PF3D7_1252600 or PF3D7_1401500 or PARE [PF3D7_0709700].
- ATP + 1-Phosphatidyl-1D-myo-inositol4-phosphate(plasmodium,C16:0,C18:1) -> ADP + H+ + Phosphatidylinositol 3,4-bisphosphate(plasmodium,C16:0,C18:1) in the cytosol. Phosphatidyl inositol3-phosphate4-kinase(C16:0,C18:1), encoded by PI3K [PF3D7_0515300] or PF3D7_0311300.
- ATP + Phosphatidylinositol 3,4-bisphosphate(plasmodium,C16:0,C18:1) -> ADP + H+ + Phosphatidylinositol 3,4,5-trisphosphate(plasmodium,C16:0,C18:1) in the cytosol. Phosphatidyl inositol3,4,5triphosphate(C16:0,C18:1), encoded by PI3K [PF3D7_0515300] or PF3D7_0311300.
- ATP + Phosphatidyl inositol(plasmodium,C16:0,C18:1) -> ADP + H+ + 1-Phosphatidyl-1D-myo-inositol3-phosphate(plasmodium,C16:0,C18:1) in the cytosol. Phosphatidyl inositol3-kinase(C16:0,C18:1), encoded by PI3K [PF3D7_0515300] or PF3D7_0311300.
- ATP + 1-Phosphatidyl-1D-myo-inositol3-phosphate(plasmodium,C16:0,C18:1) -> ADP + H+ + Phosphatidylinositol 3,4-bisphosphate(plasmodium,C16:0,C18:1) in the cytosol. Phosphatidyl inositol3-phosphate5-kinase(C16:0,C18:1)EC.2.7.1.68, encoded by PIP5K [PF3D7_0110600] or PF3D7_1129600 or MORN1 [PF3D7_1031200].
- CDP diacylglycerol(plasmodium,C16:0,C18:1) + Glycerol 3-phosphate -> CMP + H+ + Phosphatidyl glycerophsophate(plasmodium) in the cytosol. Phosphatidyl-CMP:glycerophosphate phosphatidyl transferase, encoded by PGPS [PF3D7_0820200].
- H2O + Phosphatidyl glycerophsophate(plasmodium) -> Phosphatidyl glycerol(plasmodium) + Phosphate in the cytosol. Phosphatidyl glycerol phosphate phosphatase, no gene assigned.
- Lysophosphatidic acid(plasmodium,C16:0) + Linoleic coenzyme A -> CoA + Phosphatidic acid(plasmodium,C16:0,C18:2) in the cytosol. 1-acylglycerol-3-phosphateO-acyl transferase1(C16:0,C18:2), encoded by LPAAT [PF3D7_1444300].
- H2O + Phosphatidic acid(plasmodium,C16:0,C18:2) -> Diacylglycerol(plasmodium,C16:0,C18:2) + Phosphate in the cytosol. Phosphatidic acid phosphatase(C16:0,C18:2), encoded by PF3D7_0303200 or PAP2 [PF3D7_0805600].
- CDPcholine + Diacylglycerol(plasmodium,C16:0,C18:2) -> CMP + H+ + Phosphatidyl choline(plasmodium,C16:0,C18:2) in the cytosol. Choline phosphotransferase(C16:0,C18:2), encoded by CEPT [PF3D7_0628300].
- H2O + Phosphatidyl choline(plasmodium,C16:0,C18:2) -> Choline phosphate + Diacylglycerol(plasmodium,C16:0,C18:2) + H+ in the cytosol. Phosphatidyl cholinephospho lipaseC(C16:0,C18:2), encoded by PI-PLC [PF3D7_1013500].
- CDPethanolamine + Diacylglycerol(plasmodium,C16:0,C18:2) -> CMP + H+ + Phosphatidyl ethanolamine(plasmodium,C16:0,C18:2) in the cytosol. Ethanolamine phosphotransferase(C16:0,C18:2), encoded by CEPT [PF3D7_0628300].
- H2O + Phosphatidyl ethanolamine(plasmodium,C16:0,C18:2) -> Diacylglycerol(plasmodium,C16:0,C18:2) + Ethanolamine phosphate + H+ in the cytosol. Phosphatidyl ethanolamine phospholipaseC(C16:0,C18:2), encoded by PI-PLC [PF3D7_1013500].
- ATP + Diacylglycerol(plasmodium,C16:0,C18:2) -> ADP + H+ + Phosphatidic acid(plasmodium,C16:0,C18:2) in the cytosol. Diacylglycerol Kinase(C16:0,C18:2), encoded by PF3D7_1471400 or DGK1 [PF3D7_0930500].
- H2O + Phosphatidyl ethanolamine(plasmodium,C16:0,C18:2) -> H+ + Linoleic acid (all cis C18:2) n-6 + Lysophosphatidyl ethanolamine(plasmodium,C16:0) in the cytosol. Phospholipase A2(C16:0,C18:2), encoded by PATPL1 [PF3D7_0209100] or PNPLA2 [PF3D7_1358000] or PNPLA4 [PF3D7_0218600].
- H2O + Phosphatidyl choline(plasmodium,C16:0,C18:2) -> H+ + Linoleic acid (all cis C18:2) n-6 + Lysophosphatidyl choline(plasmodium,C16:0) in the cytosol. Phospholipase A2(C16:0,C18:2), encoded by PATPL1 [PF3D7_0209100] or PNPLA2 [PF3D7_1358000] or PNPLA4 [PF3D7_0218600].
- Chsterol c + Phosphatidyl choline(plasmodium,C16:0,C18:2) -> Lysophosphatidyl choline(plasmodium,C18:2) + (chole)sterol ester in the cytosol. Phosphatidyl choline-sterolO-acyl transferase, encoded by PL [PF3D7_0629300].
- H2O + Lysophosphatidyl choline(plasmodium,C18:2) -> Sn-Glycero-3-phosphocholine + H+ + Linoleic acid (all cis C18:2) n-6 in the cytosol. Lysophospholipase(C18:w), encoded by PF3D7_0102400 or LPL20 [PF3D7_0702200] or XL1 [PF3D7_1001400] or LPL1 [PF3D7_1476700] or LPL3 [PF3D7_1476800] or GEXP08 [PF3D7_0731800] or PF3D7_1038900 or PF3D7_0937200 or PF3D7_0936700 or PF3D7_1252600 or PF3D7_1401500 or PARE [PF3D7_0709700].
- Lysophosphatidic acid(plasmodium,C16:0) + C20:4-CoA -> CoA + Phosphatidic acid(plasmodium,C16:0,C20:4) in the cytosol. 1-acylglycerol-3-phosphateO-acyltransferase 1(C16:0,C20:4), encoded by LPAAT [PF3D7_1444300].
- H2O + Phosphatidic acid(plasmodium,C16:0,C20:4) -> Diacylglycerol(plasmodium,C16:0,C20:4) + Phosphate in the cytosol. Phosphatidic acid phosphatase(C16:0,C20:4), encoded by PF3D7_0303200 or PAP2 [PF3D7_0805600].
- CDPcholine + Diacylglycerol(plasmodium,C16:0,C20:4) -> CMP + H+ + Phosphatidyl choline(plasmodium,C16:0,C20:4) in the cytosol. Choline phospho transferase(C16:0,C20:4), encoded by CEPT [PF3D7_0628300].
- H2O + Phosphatidyl choline(plasmodium,C16:0,C20:4) -> Arachidonic acid + H+ + Lysophosphatidyl choline(plasmodium,C16:0) in the cytosol. Phospholipase A2(C16:0,C20:4), encoded by PATPL1 [PF3D7_0209100] or PNPLA2 [PF3D7_1358000] or PNPLA4 [PF3D7_0218600].
- H2O + Phosphatidyl choline(plasmodium,C16:0,C20:4) -> H+ + Hexadecanoate (n-C16:0) + Lysophosphatidyl choline(plasmodium,C20:4) in the cytosol. Phospholipase A2(C16:0,C20:4), encoded by PATPL1 [PF3D7_0209100] or PNPLA2 [PF3D7_1358000] or PNPLA4 [PF3D7_0218600].
- H2O + Lysophosphatidyl choline(plasmodium,C20:4) -> Arachidonic acid + Sn-Glycero-3-phosphocholine + H+ in the cytosol. Lysophospholipase(C20:4), encoded by PF3D7_0102400 or LPL20 [PF3D7_0702200] or XL1 [PF3D7_1001400] or LPL1 [PF3D7_1476700] or LPL3 [PF3D7_1476800] or GEXP08 [PF3D7_0731800] or PF3D7_1038900 or PF3D7_0937200 or PF3D7_0936700 or PF3D7_1252600 or PF3D7_1401500 or PARE [PF3D7_0709700].
- Chsterol c + Phosphatidyl choline(plasmodium,C16:0,C20:4) -> Lysophosphatidyl choline(plasmodium,C20:4) + (chole)sterol ester in the cytosol. Phosphatidyl choline-sterolO-acyl transferase, encoded by PL [PF3D7_0629300].
- ATP + Diacylglycerol(plasmodium,C16:0,C20:4) -> ADP + H+ + Phosphatidic acid(plasmodium,C16:0,C20:4) in the cytosol. Diacylglycerol Kinase(C16:0,C20:4), encoded by PF3D7_1471400 or DGK1 [PF3D7_0930500].
- Glycerol 3-phosphate + Stearoyl-CoA (n-C18:0CoA) -> Lysophosphatidic acid(plasmodium,C18:0) + CoA in the cytosol. Glycerol-3-phosphateacyltransferase(C18:0), encoded by GAT [PF3D7_1212500] or G3PAT [PF3D7_1318200].
- Lysophosphatidic acid(plasmodium,C18:0) + Stearoyl-CoA (n-C18:0CoA) -> CoA + Phosphatidic acid(plasmodium,C18:0,C18:0) in the cytosol. 1-acylglycerol-3-phosphateO-acyl transferase1(C18:0,C18:0), encoded by LPAAT [PF3D7_1444300].
- CTP + H+ + Phosphatidic acid(plasmodium,C18:0,C18:0) -> CDP diacylglycerol(plasmodium,C18:0,C18:0) + Diphosphate in the cytosol. Phosphatidate cytidyly transferase(C18:0,C18:0), encoded by CDS [PF3D7_1409900].
- CDP diacylglycerol(plasmodium,C18:0,C18:0) + Myo-Inositol <-> CMP + H+ + Phosphatidyl inositol(plasmodium,C18:0,C18:0) in the cytosol. Phosphatidylinositol synthase(plasmodium,C18:0,C18:0), encoded by PIS [PF3D7_1315600].
- H2O + Phosphatidic acid(plasmodium,C18:0,C18:0) -> Diacylglycerol(plasmodium,C18:0,C18:0) + Phosphate in the cytosol. Phosphatidic acid phosphatase(C18:0,C18:0), encoded by PF3D7_0303200 or PAP2 [PF3D7_0805600].
- Diacylglycerol(plasmodium,C18:0,C18:0) + Octadecenoyl-CoA (n-C18:1CoA) -> CoA + 1,2-dioctadecanoyl-3-(9Z-octadecenoyl)-sn-glycerol in the cytosol. Diacylglycerol acyl transferase, encoded by DGAT [PF3D7_0322300].
- H2O + 1,2-dioctadecanoyl-3-(9Z-octadecenoyl)-sn-glycerol -> Diacylglycerol(plasmodium,C18:0,C18:0) + H+ + Octadecenoate (n-C18:1) in the cytosol. Triacylglycerol acyl hydrolase(18:1/18:2/18:2), encoded by PNPLA3 [PF3D7_0924000] or PF3D7_1427100 or PF3D7_1126600.
- ATP + Diacylglycerol(plasmodium,C18:0,C18:0) -> ADP + H+ + Phosphatidic acid(plasmodium,C18:0,C18:0) in the cytosol. Diacylglycerol Kinase(C18:0,C18:0), encoded by PF3D7_1471400 or DGK1 [PF3D7_0930500].
- Lysophosphatidic acid(plasmodium,C18:0) + Octadecenoyl-CoA (n-C18:1CoA) -> CoA + Phosphatidic acid(plasmodium,C18:0,C18:1) in the cytosol. 1-acylglycerol-3-phosphateO-acyl transferase1(C18:0,C18:1), encoded by LPAAT [PF3D7_1444300].
- CTP + H+ + Phosphatidic acid(plasmodium,C18:0,C18:1) -> CDP diacylglycerol(plasmodium,C18:0,C18:1) + Diphosphate in the cytosol. Phosphatidate cytidyly transferase(C18:0,C18:1), encoded by CDS [PF3D7_1409900].
- CDP diacylglycerol(plasmodium,C18:0,C18:1) + Myo-Inositol <-> CMP + H+ + Phosphatidyl inositol(plasmodium,C18:0,C18:1) in the cytosol. Phosphatidylinositol synthase(plasmodium,C18:0,C18:1), encoded by PIS [PF3D7_1315600].
- ATP + Phosphatidyl inositol(plasmodium,C18:0,C18:1) -> ADP + H+ + 1-Phosphatidyl-1D-myo-inositol4-phosphate(plasmodium,C18:0,C18:1) in the cytosol. Phosphatidyl inositol 4-kinase(C18:0,C18:1), encoded by PF3D7_0419900 or PI4KB [PF3D7_0509800] or PF3D7_0311300.
- ATP + 1-Phosphatidyl-1D-myo-inositol4-phosphate(plasmodium,C18:0,C18:1) -> ADP + H+ + Phosphatidyl inositol4,5-bisphosphate(plasmodium,C18:0,C18:1) in the cytosol. Phosphatidyl inositol 4-phosphate5-kinase(C18:0,C18:1), encoded by PIP5K [PF3D7_0110600] or PF3D7_1129600 or MORN1 [PF3D7_1031200].
- H2O + Phosphatidyl inositol4,5-bisphosphate(plasmodium,C18:0,C18:1) -> Diacylglycerol(plasmodium,C18:0,C18:1) + H+ + 1D myo Inositol 1 4 5 trisphosphate in the cytosol. Phosphatidyl inositol 4,5-bisphosphatephospholipase C(C18:0,C18:1), encoded by PI-PLC [PF3D7_1013500].
- ATP + Diacylglycerol(plasmodium,C18:0,C18:1) -> ADP + H+ + Phosphatidic acid(plasmodium,C18:0,C18:1) in the cytosol. Diacylglycerol Kinase(C18:0,C18:1), encoded by PF3D7_1471400 or DGK1 [PF3D7_0930500].
- H2O + Phosphatidic acid(plasmodium,C18:0,C18:1) -> Diacylglycerol(plasmodium,C18:0,C18:1) + Phosphate in the cytosol. Phosphatidic acid phosphatase(C18:0,C18:1), encoded by PF3D7_0303200 or PAP2 [PF3D7_0805600].
- Diacylglycerol(plasmodium,C18:0,C18:1) + Palmitoyl-CoA (n-C16:0CoA) -> CoA + Triacylglycerol(18:0/18:1(9Z)/16:0) or 1-palmitoyl-2-stearoyl-3-oleoyl-glycerol in the cytosol. Diacylglycerol acyl transferase, encoded by DGAT [PF3D7_0322300].
- H2O + Triacylglycerol(18:0/18:1(9Z)/16:0) or 1-palmitoyl-2-stearoyl-3-oleoyl-glycerol -> Diacylglycerol(plasmodium,C18:0,C18:1) + H+ + Hexadecanoate (n-C16:0) in the cytosol. Triacylglycerol acyl hydrolase(18:0/18:1(9Z)/16:0), encoded by PNPLA3 [PF3D7_0924000] or PF3D7_1427100 or PF3D7_1126600.
- Diacylglycerol(plasmodium,C18:0,C18:1) + H2O -> H+ + 1-monoacylglycerol (18:0) + Octadecenoate (n-C18:1) in the cytosol. 1,2-diacyl-sn-glycerolacyl hydrolase(C18:0,C18:1), encoded by PNPLA3 [PF3D7_0924000] or PF3D7_1427100 or PF3D7_1126600.
- ATP + 1-Phosphatidyl-1D-myo-inositol4-phosphate(plasmodium,C18:0,C18:1) -> ADP + H+ + Phosphatidylinositol 3,4-bisphosphate(plasmodium,C18:0,C18:1) in the cytosol. Phosphatidyl inositol3-phosphate4-kinase(C18:0,C18:1), encoded by PI3K [PF3D7_0515300] or PF3D7_0311300.
- ATP + Phosphatidylinositol 3,4-bisphosphate(plasmodium,C18:0,C18:1) -> ADP + H+ + Phosphatidylinositol 3,4,5-trisphosphate(plasmodium,C18:0,C18:1) in the cytosol. Phosphatidyl inositol3,4,5triphosphate(C18:0,C18:1), encoded by PI3K [PF3D7_0515300] or PF3D7_0311300.
- Phosphatidyl inositol(plasmodium,C18:0,C18:1) + UDP-N-acetyl-D-glucosamine -> N-Acetyl-D-glucosaminyl phosphatidyl inositol(plasmodium,C18:0,C18:1) + H+ + UDP in the cytosol. Phosphatidyl inositol N-acetylglucosaminyl transferase(plasmodium,C18:0,C18:1), encoded by GPI1 [PF3D7_0618900] or PIGA [PF3D7_1032400] or PF3D7_0935300 or PIGH [PF3D7_1141400].
- N-Acetyl-D-glucosaminyl phosphatidyl inositol(plasmodium,C18:0,C18:1) + H2O -> Acetate + D-glucosaminyl phosphatidyl inositol(plasmodium,C18:0,C18:1) in the cytosol. N-acetylglucosaminyl phosphatidylinositol deacetylase(plasmodium,C18:0,C18:1), encoded by PF3D7_0911000 or PIGL [PF3D7_0624700].
- D-glucosaminyl phosphatidyl inositol(plasmodium,C18:0,C18:1) + Palmitoyl-CoA (n-C16:0CoA) -> CoA + Glucosaminyl-acylphosphatidyl inositol(plasmodium,C18:0,C18:1,inositol-C16:0) in the cytosol. Glucosaminylphosphatidylinositolacetyltransferase(plasmodium,C18:0,C18:1,C16:0), encoded by GWT1 [PF3D7_0615300].
- ATP + Phosphatidyl inositol(plasmodium,C18:0,C18:1) -> ADP + H+ + 1-Phosphatidyl-1D-myo-inositol3-phosphate(plasmodium,C18:0,C18:1) in the cytosol. Phosphatidyl inositol3-kinase(C18:0,C18:1), encoded by PI3K [PF3D7_0515300] or PF3D7_0311300.
- ATP + 1-Phosphatidyl-1D-myo-inositol3-phosphate(plasmodium,C18:0,C18:1) -> ADP + H+ + Phosphatidylinositol 3,4-bisphosphate(plasmodium,C18:0,C18:1) in the cytosol. Phosphatidyl inositol3-phosphate5-kinase(C18:0,C18:1), encoded by PIP5K [PF3D7_0110600] or PF3D7_1129600 or MORN1 [PF3D7_1031200].
- CDP diacylglycerol(plasmodium,C18:0,C18:1) + L-Serine -> CMP + H+ + Phosphatidyl serine(plasmodium,C18:0,C18:1) in the cytosol. Phosphatidyl serine syntase(C18:0,C18:1), encoded by PSS [PF3D7_1366800].
- Lysophosphatidic acid(plasmodium,C18:0) + C20:4-CoA -> CoA + Phosphatidic acid(plasmodium,C18:0,C20:4) in the cytosol. 1-acylglycerol-3-phosphate O-acyltransferase 1(C18:0,C20:4), encoded by LPAAT [PF3D7_1444300].
- CTP + H+ + Phosphatidic acid(plasmodium,C18:0,C20:4) -> CDP diacylglycerol(plasmodium,C18:0,C20:4) + Diphosphate in the cytosol. Phosphatidatecytidylyl transferase(C18:0,C20:4), encoded by CDS [PF3D7_1409900].
- CDP diacylglycerol(plasmodium,C18:0,C20:4) + L-Serine -> CMP + H+ + Phosphatidyl serine(plasmodium,C18:0,C20:4) in the cytosol. Phosphatidyl serine syntase(C18:0,C20:4), encoded by PSS [PF3D7_1366800].
- Acetoacetyl-ACP + H+ + NADPH <-> (3R)-3-Hydroxyacyl-[acyl-carrier protein] + NADP+ in the chloroplast. 3-oxoacyl-[acyl-carrier-protein]reductase(n-C4:0),apicoplast, encoded by FabG [PF3D7_0922900].
- (3R)-3-Hydroxyacyl-[acyl-carrier protein] -> But-2-enoyl-[acyl-carrier protein] + H2O in the chloroplast. 3-hydroxyacyl-[acyl-carrier-protein]dehydratase(n-C4:0),apicoplast, encoded by FabZ [PF3D7_1323000].
- 3-Phospho-D-glycerate + H2O -> (R)-Glycerate + Phosphate in the cytosol. 3-phosphoglycerate phosphatase, encoded by PGM2 [PF3D7_0413500].
- 4-Nitrophenyl phosphate + H2O -> 4-Nitrophenol + Phosphate in the cytosol. 4-Nitrophenylphosphate phosphatase, encoded by PNPase [PF3D7_0715000].
- Apoprotein + CoA -> Acyl carrier protein + H+ + Adenosine 3',5'-bisphosphate in the chloroplast. Acyl-carrier protein synthase(apicoplast), encoded by ACPS [PF3D7_0420200].
- 1,5-Diaminopentane + O2 -> 5-Aminopentanoate + H+ + Ammonium in the cytosol. Cadaverineoxidase, no gene assigned.
- 8 Isopentenyl diphosphate + Trans,trans,cis-Geranylgeranyl diphosphate -> Dodecaprenyldiphosphate + 8 Diphosphate in the cytosol. Dodecaprenyl-diphosphatesynthase, no gene assigned.
- Dodecaprenyldiphosphate + H+ + NADPH <-> Dolichol(12subunits)diphosphate + NADP+ in the cytosol. Dodecaprenyl-diphosphatereductase, no gene assigned.
- Dolichol(12subunits)diphosphate + H2O -> Dolichol(12subunits)phosphate + H+ + Phosphate in the cytosol. Dolicholdiphosphatephosphatase(12subunit), no gene assigned.
- Dolichol(12subunits)phosphate + GDP-D-mannose -> Dolichylphosphate(12subunits)D-mannose + GDP in the cytosol. Dolichyl-phosphate(12subunits)D-mannosyltransferase, encoded by DPM1 [PF3D7_1141600].
- Dolichol(12subunits)phosphate + UDP-N-acetyl-D-glucosamine -> N-Acetyl-D-glucosaminyl diphosphodolichol(12) + UMP in the cytosol. GLCNACPT dolp12, encoded by ALG7 [PF3D7_0321200] or ALG13 [PF3D7_0806400].
- N-Acetyl-D-glucosaminyl diphosphodolichol(12) + UDP-N-acetyl-D-glucosamine -> N,N-Diacetylchitobiosyl diphosphodolichol PP-Dol12(-a1)GlcNAc(4-b1)GlcNAc + H+ + UDP in the cytosol. UDP-GlcNAc:N-acetyl-D-glucosaminyl diphosphodolichol N-acetyl-D-glucosaminyltransferase, encoded by ALG13 [PF3D7_0806400] or ALG14 [PF3D7_0211600].
- Asn X Ser FSLASH Thr l + N,N-Diacetylchitobiosyl diphosphodolichol PP-Dol12(-a1)GlcNAc(4-b1)GlcNAc -> Dolichol(12subunits)diphosphate + (alpha-D-Glucosyl)3-(alpha-D-mannosyl)8-beta-D-mannosyl-diacetylchitobiosyl-L-asparagine (protein) + H+ in the cytosol. DOLASNT12, encoded by WBP1 [PF3D7_0919600] or STT3 [PF3D7_1116600].
- 1,4-Dihydroxy-2-naphthoate + Geranylgeranyl diphosphate + H+ -> 2-Demethylmenaquinone4 + CO2 + Diphosphate in the cytosol. DHNATT, no gene assigned.
- 2-Demethylmenaquinone4 + S-Adenosyl-L-methionine -> S-Adenosyl-L-homocysteine + H+ + Menaquinone4 in the cytosol. S-adenosylmethione:2-demethylmenaquinonemethyltransferase, no gene assigned.
- (S)-Dihydroorotate + Menaquinone4 -> Menaquinol4 + Orotate in the mitochondria. Dihydooroticaciddehydrogenase(menaquinone4), encoded by DHODH [PF3D7_0603300].
- L-Malate + Menaquinone4 <-> Menaquinol4 + Oxaloacetate in the mitochondria. Malate dehydrogenase(menaquinone 4 as acceptor), encoded by MQO [PF3D7_0616800].
- L-Malate + Ubiquinone-8 <-> Oxaloacetate + Ubiquinol-8 in the mitochondria. Malate dehydrogenase(ubiquinone 8 as acceptor), encoded by MQO [PF3D7_0616800].
- (S)-Dihydroorotate + Ubiquinone-8 -> Orotate + Ubiquinol-8 in the mitochondria. Dihydooroticaciddehydrogenase(quinone8), encoded by DHODH [PF3D7_0603300].
- ATP + DIMP C10H12N4O7P <-> ADP + DIDP; 2'-deoxyinosine-5'-diphosphate(3-) in the cytosol. Deoxyinosinekinase(dIMP:ATP), encoded by TMK [PF3D7_1251300].
- D-Glyceraldehyde + H+ + NADH <-> Glycerol + NAD+ in the chloroplast. Alcoholdehydrogenase(glycerol,apicoplast), encoded by PF3D7_1364600.
- CTP + Dolichol(11subunits) -> CDP + Dolichol(11subunits)phosphate + H+ in the cytosol. Dolicholkinase(11subunits), encoded by PF3D7_0109900.
- CDP + Plasmoredoxin,reduced -> DCDP + H2O + Plasmoredoxin,oxidized in the cytosol. Ribonucleoside-diphosphate reductase(CDP)(plasmoredoxin), encoded by PF3D7_1437200 and RNR [PF3D7_1405600] and PF3D7_1015800 and Plrx [PF3D7_0303600].
- Plasmoredoxin,oxidized + Reduced thioredoxin -> Plasmoredoxin,reduced + Oxidized thioredoxin in the cytosol. Plasmoredoxin reductase(Glutathione), encoded by TRX1 [PF3D7_1457200] and Plrx [PF3D7_0303600].
- Glutaredoxin (oxidized) + Plasmoredoxin,reduced -> Glutaredoxin (reduced) + Plasmoredoxin,oxidized in the cytosol. Glutaredoxinreductase(plasmoredoxin), encoded by Plrx [PF3D7_0303600] and GRX1 [PF3D7_0306300].
- Glutaredoxin (reduced) + Hydrogen peroxide -> Glutaredoxin (oxidized) + 2 H2O in the cytosol. Hydrogenperoxidereductase(glutaredoxin), encoded by 1-CysPxn [PF3D7_0802200] and GRX1 [PF3D7_0306300].
- Glutaredoxin (oxidized) + 2 Reduced glutathione -> Glutaredoxin (reduced) + Oxidized glutathione in the cytosol. Glutaredoxin reductase (EC 1.8.4.2), encoded by GRX1 [PF3D7_0306300].
- Oxidized glutathione + Plasmoredoxin,reduced -> 2 Reduced glutathione + Plasmoredoxin,oxidized in the cytosol. Plasmoredoxin reductase(Glutathione), encoded by Plrx [PF3D7_0303600].
- Oxidized glutathione + Reduced thioredoxin <-> 2 Reduced glutathione + Oxidized thioredoxin in the cytosol. Thioredoxin reductase(Glutathione), encoded by TRX1 [PF3D7_1457200].
- Hydrogen peroxide + Plasmoredoxin,reduced -> 2 H2O + Plasmoredoxin,oxidized in the cytosol. Hydrogen peroxide reductase(plasmoredoxin), encoded by Trx-Px1 [PF3D7_1438900] and Plrx [PF3D7_0303600].
- ADP + Plasmoredoxin,reduced -> DADP + H2O + Plasmoredoxin,oxidized in the cytosol. Ribonucleoside-diphosphate reductase(ADP)(plasmoredoxin), encoded by PF3D7_1437200 and RNR [PF3D7_1405600] and PF3D7_1015800 and Plrx [PF3D7_0303600].
- GDP + Plasmoredoxin,reduced -> DGDP + H2O + Plasmoredoxin,oxidized in the cytosol. Ribonucleoside-diphosphate reductase(GDP)(plasmoredoxin), encoded by PF3D7_1437200 and RNR [PF3D7_1405600] and PF3D7_1015800 and Plrx [PF3D7_0303600].
- Plasmoredoxin,reduced + UDP -> DUDP + H2O + Plasmoredoxin,oxidized in the cytosol. Ribonucleoside-diphosphate reductase(UDP)(plasmoredoxin), encoded by PF3D7_1437200 and RNR [PF3D7_1405600] and PF3D7_1015800 and Plrx [PF3D7_0303600].
- Dolichol(11subunits)phosphate + GDP-D-mannose -> Dolichylphosphate(11subunits)D-mannose + GDP in the cytosol. Dolichyl-phosphate(11subunits)D-mannosyltransferase, encoded by DPM1 [PF3D7_1141600].
- Dolichol(11subunits)phosphate + UDP-N-acetyl-D-glucosamine -> N-Acetyl-D-glucosaminyl diphosphodolichol(11) + UMP in the cytosol. GLCNACPT dolp11, encoded by ALG7 [PF3D7_0321200] or ALG13 [PF3D7_0806400].
- N-Acetyl-D-glucosaminyl diphosphodolichol(11) + UDP-N-acetyl-D-glucosamine -> N,N-Diacetylchitobiosyl diphosphodolichol PP-Dol11(-a1)GlcNAc(4-b1)GlcNAc + H+ + UDP in the cytosol. UDP-GlcNAc:N-acetyl-D-glucosaminyl diphosphodolichol N-acetyl-D-glucosaminyltransferase, encoded by ALG13 [PF3D7_0806400] or ALG14 [PF3D7_0211600].
- Asn X Ser FSLASH Thr l + N,N-Diacetylchitobiosyl diphosphodolichol PP-Dol11(-a1)GlcNAc(4-b1)GlcNAc -> Dolichol(11subunits)diphosphate + (alpha-D-Glucosyl)3-(alpha-D-mannosyl)8-beta-D-mannosyl-diacetylchitobiosyl-L-asparagine (protein) + H+ in the cytosol. Dolichyl-diphosphooligosaccharide:protein-L-asparagineoligopolysaccharidotransferase, encoded by WBP1 [PF3D7_0919600] or STT3 [PF3D7_1116600].
- Dolichol(11subunits)diphosphate + H2O -> Dolichol(11subunits)phosphate + H+ + Phosphate in the cytosol. Dolicholdiphosphatephosphatase(11subunit), no gene assigned.
- H+ + NADPH + Undecaprenyl diphosphate <-> Dolichol(11subunits)diphosphate + NADP+ in the cytosol. Undecaprenyl-diphosphate reductase, no gene assigned.
- CTP + Dolichol(12subunits) -> CDP + Dolichol(12subunits)phosphate + H+ in the cytosol. Dolicholkinase(12subunits), encoded by PF3D7_0109900.
- ATP + Dephospho-CoA -> ADP + CoA + H+ in the chloroplast. Dephospho-CoAkinase,apicoplast, encoded by DPCK [PF3D7_1443700].
- P1,P3-Bis(5-adenosyl)triphosphate + H2O -> ADP + AMP + 2 H+ in the cytosol. Ap3AHydrolase, encoded by PF3D7_1436900.
- 3-Methylbut-2-enoyl-CoA + H2O -> 3-Hydroxyisovaleryl-CoA in the cytosol. 3-hydroxyacyl-CoAdehydratase, encoded by PF3D7_1425200 or PF3D7_1017200.
- Glycerol 3-phosphate + Octadecenoyl-CoA (n-C18:1CoA) -> Lysophosphatidic acid(plasmodium,C18:1) + CoA in the cytosol. Glycerol-3-phosphateacyltransferase(C18:1), encoded by GAT [PF3D7_1212500] or G3PAT [PF3D7_1318200].
- Lysophosphatidic acid(plasmodium,C18:1) + Octadecenoyl-CoA (n-C18:1CoA) -> CoA + Phosphatidic acid(plasmodium,C18:1,C18:1) in the cytosol. 1-acylglycerol-3-phosphateO-acyl transferase1(C18:1,C18:1), encoded by LPAAT [PF3D7_1444300].
- CTP + H+ + Phosphatidic acid(plasmodium,C18:1,C18:1) -> CDP diacylglycerol(plasmodium,C18:1,C18:1) + Diphosphate in the cytosol. Phosphatidate cytidyly transferase(C18:1,C18:1), encoded by CDS [PF3D7_1409900].
- CDP diacylglycerol(plasmodium,C18:1,C18:1) + Myo-Inositol <-> CMP + H+ + Phosphatidyl inositol(plasmodium,C18:1,C18:1) in the cytosol. Phosphatidylinositol synthase(plasmodium,C18:1,C18:1), encoded by PIS [PF3D7_1315600].
- CDP diacylglycerol(plasmodium,C18:1,C18:1) + L-Serine -> CMP + H+ + Phosphatidyl serine(plasmodium,C18:1,C18:1) in the cytosol. Phosphatidyl serine syntase(C18:1,C18:1), encoded by PSS [PF3D7_1366800].
- H+ + Phosphatidyl serine(plasmodium,C18:1,C18:1) -> CO2 + Phosphatidyl ethanolamine(plasmodium,C18:1,C18:1) in the cytosol. Phosphatidyl serine decarboxylase(C18:1,C18:1), encoded by PSD [PF3D7_0927900].
- H2O + Phosphatidyl ethanolamine(plasmodium,C18:1,C18:1) -> Diacylglycerol(plasmodium,C18:1,C18:1) + Ethanolamine phosphate + H+ in the cytosol. Phosphatidyl ethanolamine phospholipaseC(C18:1,C18:1), encoded by PI-PLC [PF3D7_1013500].
- CDPcholine + Diacylglycerol(plasmodium,C18:1,C18:1) -> CMP + H+ + Phosphatidyl choline(plasmodium,C18:1,C18:1) in the cytosol. Choline phosphotransferase(C18:1,C18:1), encoded by CEPT [PF3D7_0628300].
- H2O + Phosphatidyl choline(plasmodium,C18:1,C18:1) -> Choline phosphate + Diacylglycerol(plasmodium,C18:1,C18:1) + H+ in the cytosol. Phosphatidyl cholinephospho lipaseC(C18:1,C18:1), encoded by PI-PLC [PF3D7_1013500].
- CDPethanolamine + Diacylglycerol(plasmodium,C18:1,C18:1) -> CMP + H+ + Phosphatidyl ethanolamine(plasmodium,C18:1,C18:1) in the cytosol. Ethanolamine phosphotransferase(C18:1,C18:1), encoded by CEPT [PF3D7_0628300].
- H2O + Phosphatidyl ethanolamine(plasmodium,C18:1,C18:1) -> H+ + Lysophosphatidyl ethanolamine(plasmodium,C18:1) + Octadecenoate (n-C18:1) in the cytosol. Phospholipase A2(C18:1,C18:1), encoded by PATPL1 [PF3D7_0209100] or PNPLA2 [PF3D7_1358000] or PNPLA4 [PF3D7_0218600].
- H2O + Lysophosphatidyl ethanolamine(plasmodium,C18:1) -> Sn-Glycero-3-phosphoethanolamine + H+ + Octadecenoate (n-C18:1) in the cytosol. Lysophospholipase(lysophosphatidyl ethanolamine,C18:1), encoded by PF3D7_0102400 or LPL20 [PF3D7_0702200] or XL1 [PF3D7_1001400] or LPL1 [PF3D7_1476700] or LPL3 [PF3D7_1476800] or GEXP08 [PF3D7_0731800] or PF3D7_1038900 or PF3D7_0937200 or PF3D7_0936700 or PF3D7_1252600 or PF3D7_1401500 or PARE [PF3D7_0709700].
- ATP + Diacylglycerol(plasmodium,C18:1,C18:1) -> ADP + H+ + Phosphatidic acid(plasmodium,C18:1,C18:1) in the cytosol. Diacylglycerol Kinase(C18:1,C18:1), encoded by PF3D7_1471400 or DGK1 [PF3D7_0930500].
- H2O + Phosphatidic acid(plasmodium,C18:1,C18:1) -> Diacylglycerol(plasmodium,C18:1,C18:1) + Phosphate in the cytosol. Phosphatidic acid phosphatase(C18:1,C18:1), encoded by PF3D7_0303200 or PAP2 [PF3D7_0805600].
- H2O + Phosphatidyl choline(plasmodium,C18:1,C18:1) -> H+ + Lysophosphatidyl choline(plasmodium,C18:1) + Octadecenoate (n-C18:1) in the cytosol. Phospholipase A2(C18:1,C18:1), encoded by PATPL1 [PF3D7_0209100] or PNPLA2 [PF3D7_1358000] or PNPLA4 [PF3D7_0218600].